A lipid-related gene of Arabidopsis thaliana (LIPID MAPS Proteome Database).

EC Number: 4.1.1.65
Summary: Encodes the major form of the two non-mitochondrail phosphatidylserine decarboxylase. Located at the ER.
Catalytic Activity: Phosphatidyl-L-serine = phosphatidylethanolamine + CO(2).
Cofactor: Name=pyruvoyl group; Xref=ChEBI:CHEBI:45360; Evidence={ECO:0000250};
Disruption Phenotype: No visible phenotype under normal growth conditions. {ECO:0000269 PubMed:17449644}.
Function: Catalyzes the biosynthesis of phosphatidylethanolamine (PE) from phosphatidylserine. Contributes only to a minor proportion of PE production. {ECO:0000269 PubMed:17449644}.
Pathway: Phospholipid metabolism; phosphatidylethanolamine biosynthesis; phosphatidylethanolamine from CDP-diacylglycerol: step 2/2.
Similarity: Belongs to the phosphatidylserine decarboxylase family. {ECO:0000305}.
Similarity: Contains 2 EF-hand domains. {ECO:0000255 PROSITE- ProRule:PRU00448}.
Subcellular Location: Endoplasmic reticulum membrane {ECO:0000305 PubMed:17449644}; Peripheral membrane protein {ECO:0000305 PubMed:17449644}.
Tissue Specificity: Expressed in roots, leaves, stems and flowers. {ECO:0000269 PubMed:17449644}.
KEGG pathways: Glycerophospholipid metabolism; Metabolic pathways
BioCyc pathways: phosphatidylethanolamine biosynthesis I; phospholipid biosynthesis II
GO function: calcium ion binding (IEA); phosphatidylserine decarboxylase activity (IDA)
GO process: phosphatidylethanolamine biosynthetic process (IEA)
GO component: endoplasmic reticulum (IDA); membrane (IEA)
Domains: C2 domain; EF-Hand 1, calcium-binding site; EF-hand domain; EF-hand domain pair; Phosphatidylserine decarboxylase-related

The entry described above is PSD3, phosphatidylserine decarboxylase 3 (Arabidopsis thaliana).